# xeligekimab
Type: antibody, approved drug

Targets:
IL-17A (antibody, binding; pKd 9.9; human; PMID 31353088)
IL-17A/IL-17F (antibody, binding; pKd 8.6; human; PMID 31353088)